# Parsaclisib (USAN/INN)
KEGG drug D11437

Properties:
  Formula: C20H22ClFN6O2
  Exact mass: 432.1477
  Mol weight: 432.88

Efficacy:
  Antineoplastic, Phosphatidylinositol 3-kinase inhibitor

Targets:
  PIK3CD

Pathways of the targets:
  PI3K-Akt signaling pathway (hsa04151)
  B cell receptor signaling pathway (hsa04662)
  Pathways in cancer (hsa05200)

Class:
  Antineoplastic
  DG03139  PI3K inhibitor

Classification:
  Anatomical Therapeutic Chemical (ATC) classification > L ANTINEOPLASTIC AND IMMUNOMODULATING AGENTS > L01 ANTINEOPLASTIC AGENTS > L01E PROTEIN KINASE INHIBITORS > L01EM Phosphatidylinositol-3-kinase (Pi3K) inhibitors > L01EM05 Parsaclisib
  Drug groups > Antineoplastic > DG03139  PI3K inhibitor > DG03025  Parsaclisib
  Target-based classification of drugs > Enzymes > Transferases (EC2) > Phosphotransferase > PIK3CD

Comment:
  ATC code: L01EM05
  Chemical structure group: DG03025

Cross-references:
  CAS: 1426698-88-5
  PubChem: 384585414
